Regulatory effects of lncRNAs and miRNAs on autophagy in malignant tumorigenesis
Regulatory effects of lncRNAs and miRNAs on autophagy in malignant tumorigenesis. Qingqing Yin, et al. Biosci Rep. 2018 Oct 31;38(5):BSR20180516. PMC6200703, F2

Different ncRNAs regulate autophagy through diverse signaling pathway by targetting relevant proteins which ultimately result in different outcomes. ↑, increase; ↓, decrease.

Automatic matches of the figure's words to Homo sapiens gene names (unchecked): HOTAIR, PVT1, STAT3, ATG7, ATG3, ATG12, MTOR, ATG4D, STX17, PTBP1, HMGB1, STMN1, MALAT1
